Type: complex
Organism: Homo sapiens

Curated causal relations that act on it:
VRK2 (Serine/threonine-protein kinase VRK2) up-regulates the activity of [this complex] by binding.
  Evidence (PMID 24298020; Homo sapiens, HEK-293 cell): Here, we propose that vaccinia-related kinase 2 (VRK2) is a critical enzyme that negatively regulates TRiC. In mammalian cells, overexpression of wild-type VRK2 decreased endogenous TRiC protein levels by promoting TRiC ubiquitination, but a VRK2 kinase-dead mutant did not.The VRK2-mediated reduction of TRiC protein levels was subsequent to the recruitment of COP1 E3 ligase. Among the members of the COP1 E3 ligase complex, VRK2 interacted with RBX1 and increased E3 ligase activity on TRiC in vitro. Taken together, these results demonstrate that VRK2 is crucial to regulate the ubiquitination-proteosomal degradation of TRiC, which controls folding of polyglutamine proteins involved in Huntington's disease.COP1 functions as an E3 ligase by forming a supercomplex that also includes heterodimeric substrate receptor DET1, adaptor DDB1, scaffold Cul4A, and RBX1 to recruit the E2 enzyme

COP1 (E3 ubiquitin-protein ligase COP1) is a component of [this complex].
  Evidence (PMID 17452440; Homo sapiens): Mammalian det1 regulates cul4a activity and forms stable complexes with e2 ubiquitin-conjugating enzymes

CUL4A (Cullin-4A) is a component of [this complex].
  Evidence (PMID 17452440; Homo sapiens): Mammalian det1 regulates cul4a activity and forms stable complexes with e2 ubiquitin-conjugating enzymes

DDB1 (DNA damage-binding protein 1) is a component of [this complex].
  Evidence (PMID 17452440; Homo sapiens): Mammalian det1 regulates cul4a activity and forms stable complexes with e2 ubiquitin-conjugating enzymes

DET1 (DET1 homolog) is a component of [this complex].
  Evidence (PMID 17452440; Homo sapiens): Mammalian det1 regulates cul4a activity and forms stable complexes with e2 ubiquitin-conjugating enzymes

RBX1 (E3 ubiquitin-protein ligase RBX1) is a component of [this complex].
  Evidence (PMID 17452440; Homo sapiens): Mammalian det1 regulates cul4a activity and forms stable complexes with e2 ubiquitin-conjugating enzymes

Regulated entity: DCX DET1-COP1
Identifier: SIGNOR-C24
Members: RBX1, CUL4A, DDB1, DET1, COP1